MNXR163988: long-chain fatty acid adenylase/transferase FadD26

Reaction: diphosphate + AMP + O-(S-eicosanoylpantetheine-4'-phosphoryl)-L-serine residue = a holo-[(phenol)carboxyphthiodiolenone synthase] + eicosanoate + ATP
Mass and charge balanced.
EC numbers: 6.2.1.59 (long-chain fatty acid adenylase/transferase FadD26)

The same reaction in each source database:
- MetaCyc RXN-18547: ATP + arachidate + a holo-[(phenol)carboxyphthiodiolenone synthase] => AMP + diphosphate + an arachidoyl-[(phenol)carboxyphthiodiolenone synthase]
